# prostaglandin E receptor 1
KEGG ortholog K04258
Symbol: PTGER1

Pathways:
Calcium signaling pathway (map04020)
Neuroactive ligand-receptor interaction (map04080)
Human cytomegalovirus infection (map05163)
Pathways in cancer (map05200)

Functional classification:
KEGG Orthology (KO) > Brite Hierarchies > Protein families: signaling and cellular processes > G protein-coupled receptors
G protein-coupled receptors > Rhodopsin family > Lipid > Prostaglandin

Genes in model organisms:
Homo sapiens (human): PTGER1
Mus musculus (house mouse): Ptger1
Rattus norvegicus (rat): Ptger1
Danio rerio (zebrafish): ptger1c, ptger1a, ptger1b

Cross-references:
GO: 0004957
TC: 9.A.14.9.1

References:
Funk CD et al. Cloning and expression of a cDNA for the human prostaglandin E receptor EP1 subtype. J Biol Chem 268:26767-72 (1993) PMID:8253813
